Reaction: 5-hydroxykynurenamine decarboxy-lyase
KEGG reaction R04909

Equation:
5-Hydroxykynurenamine + CO2 <=> 5-Hydroxykynurenine

Compounds:
* CO2 (C00011, CO2)
* 5-Hydroxykynurenamine (C05638, C9H12N2O2)
* 5-Hydroxykynurenine (C05651, C10H12N2O4)

Substrate-product pairs:
* 5-Hydroxykynurenamine / 5-Hydroxykynurenine (RC00299)

Pathways:
* Tryptophan metabolism (map00380)
* Metabolic pathways (map01100)

Enzymes:
* aromatic-L-amino-acid decarboxylase (EC 4.1.1.28)

Orthologs:
* aromatic-L-amino-acid/L-tryptophan decarboxylase (DDC, TDC, K01593): human DDC; Arabidopsis AAS

Cross-references:
* RHEA: 31222
